nimbolide
Homo sapiens, Comparative Toxicogenomics Database, MeSH C042198

Nimbolide results in decreased expression of protein:
- BCL2, BIRC5, IKBKB, NFKB1, PCNA, RELA (PMID 20429769)
- BIRC2, BIRC3, CCNB1, CDC25C, MCL1, XIAP (PMID 29962003)
- HDAC2, MTOR, SQSTM1 (PMID 29778718)
- HIF1A, HK2 (PMID 33274819)

Nimbolide results in increased expression of protein:
- APAF1, CASP3, CASP6, CASP8, CASP9, CDKN1A, TP53 (PMID 20429769)
- BAX, BIK (PMID 28383207)
- BECN1 (PMID 29778718)
- CDKN1B (PMID 29962003)
- CYCS (PMID 33274819)

Nimbolide results in increased expression of mRNA:
- BAD, BAX, BID, CASP3, CASP9, CDKN1A, CYCS, TP53 (PMID 20429769)

Nimbolide results in decreased expression of mRNA:
- BCL2, BCL2L1, CCND1, PCNA (PMID 20429769)
- HIF1A, HK2, PDK1, SLC2A3 (PMID 33274819)

Nimbolide results in increased expression of protein modified form:
- BID, CASP3, CASP8, CASP9, PARP1 (PMID 28383207)
- CASP7, CDC25C, H2AX (PMID 29962003)

Nimbolide results in decreased phosphorylation of protein:
- MAPK1, MAPK3, MAPK8, MAPK9 (PMID 28383207)

Nimbolide results in increased cleavage of protein:
- CASP3, CASP9 (PMID 29778718)

Nimbolide results in increased phosphorylation of protein:
- MAPK1, MAPK3 (PMID 29962003)

Nimbolide affects the localization of protein:
- CYCS (PMID 20429769)

Nimbolide results in decreased expression of protein modified form:
- NFKBIA (PMID 20429769)

Interactions in context:
- U 0126 inhibits the reaction [nimbolide results in decreased expression of BIRC2 protein] (PMID 29962003)
- nimbolide promotes the reaction [U 0126 results in increased expression of CASP3 protein modified form] (PMID 28383207)
- U 0126 inhibits the reaction [nimbolide results in increased expression of CASP3 protein modified form] (PMID 29962003)
- U 0126 promotes the reaction [nimbolide results in increased expression of CASP3 protein modified form] (PMID 28383207)
- U 0126 inhibits the reaction [nimbolide results in increased expression of CASP9 protein modified form] (PMID 29962003)
- U 0126 inhibits the reaction [nimbolide results in increased phosphorylation of MAPK1 protein] (PMID 29962003)
- U 0126 inhibits the reaction [nimbolide results in increased phosphorylation of MAPK3 protein] (PMID 29962003)
- U 0126 inhibits the reaction [nimbolide results in increased expression of PARP1 protein modified form] (PMID 29962003)

Effects on cell and tissue processes:
- nimbolide results in increased apoptotic chromosome condensation, in Nasopharynx, Epithelial Cells, Cell Line, Tumor (PMID 28383207)
- nimbolide results in increased apoptotic process, in MCF-7 Cells (PMID 29778718)
- nimbolide results in increased apoptotic process, in Breast, Cell Line, Tumor (PMID 29778718)
- nimbolide results in increased apoptotic process, in T-Lymphocytes, Cell Line, Tumor (PMID 33274819)
- nimbolide results in increased autophagy, in Breast, Cell Line, Tumor (PMID 29778718)
- nimbolide results in increased autophagy, in MCF-7 Cells (PMID 29778718)
- nimbolide results in decreased cell growth, in MCF-7 Cells (PMID 29778718)
- nimbolide results in decreased cell growth, in Breast, Cell Line, Tumor (PMID 29778718)
- nimbolide affects glucose metabolic process, in T-Lymphocytes, Cell Line, Tumor (PMID 33274819)
- [nimbolide affects glucose metabolic process] which results in decreased uptake of Glucose, in T-Lymphocytes, Cell Line, Tumor, Extracellular Fluid (PMID 33274819)
- nimbolide results in decreased histone H3-K27 acetylation, in Breast, Cell Line, Tumor (PMID 29778718)
- nimbolide results in decreased histone H3-K27 acetylation, in MCF-7 Cells (PMID 29778718)
- nimbolide affects lactate metabolic process, in T-Lymphocytes, Cell Line, Tumor (PMID 33274819)
- [nimbolide affects lactate metabolic process] which results in decreased abundance of Lactic Acid, in T-Lymphocytes, Cell Line, Tumor, Extracellular Fluid (PMID 33274819)
- benzoylcarbonyl-aspartyl-glutamyl-valyl-aspartyl-fluoromethyl ketone inhibits the reaction [nimbolide results in increased negative regulation of cell population proliferation], in Hepatocytes, Cell Line, Tumor (PMID 29962003)
- nimbolide results in increased negative regulation of cell population proliferation, in Hepatocytes, Cell Line, Tumor (PMID 29962003)
- U 0126 inhibits the reaction [nimbolide results in increased negative regulation of cell population proliferation], in Hepatocytes, Cell Line, Tumor (PMID 29962003)
- nimbolide results in increased negative regulation of G2/M transition of mitotic cell cycle, in Nasopharynx, Epithelial Cells, Cell Line, Tumor (PMID 28383207)
- nimbolide results in increased negative regulation of G2/M transition of mitotic cell cycle, in Hepatocytes, Cell Line, Tumor (PMID 29962003)
- nimbolide results in increased negative regulation of mitotic cell cycle, in Breast, Cell Line, Tumor (PMID 29778718)
- nimbolide results in increased negative regulation of mitotic cell cycle, in MCF-7 Cells (PMID 29778718)
- nimbolide results in increased nuclear fragmentation involved in apoptotic nuclear change, in Nasopharynx, Epithelial Cells, Cell Line, Tumor (PMID 28383207)
- nimbolide results in increased pH elevation, in T-Lymphocytes, Cell Line, Tumor, Extracellular Fluid (PMID 33274819)
- nimbolide promotes the reaction [U 0126 results in increased positive regulation of apoptotic process], in Nasopharynx, Epithelial Cells, Cell Line, Tumor (PMID 28383207)
- nimbolide results in increased positive regulation of apoptotic process, in Nasopharynx, Epithelial Cells, Cell Line, Tumor (PMID 28383207)
- nimbolide results in increased positive regulation of apoptotic process, in Hepatocytes, Cell Line, Tumor (PMID 29962003)
- U 0126 inhibits the reaction [nimbolide results in increased positive regulation of apoptotic process], in Hepatocytes, Cell Line, Tumor (PMID 29962003)
- U 0126 promotes the reaction [nimbolide results in increased positive regulation of apoptotic process], in Nasopharynx, Epithelial Cells, Cell Line, Tumor (PMID 28383207)
- nimbolide results in decreased positive regulation of mitochondrial membrane potential, in Hepatocytes, Cell Line, Tumor (PMID 29962003)
- nimbolide results in increased positive regulation of p38MAPK cascade, in Nasopharynx, Epithelial Cells, Cell Line, Tumor (PMID 28383207)
- nimbolide results in increased reactive oxygen species biosynthetic process, in Breast, Cell Line, Tumor (PMID 29778718)
- nimbolide results in increased reactive oxygen species biosynthetic process, in MCF-7 Cells (PMID 29778718)
- nimbolide affects reactive oxygen species metabolic process, in T-Lymphocytes, Cell Line, Tumor (PMID 33274819)
- [nimbolide affects reactive oxygen species metabolic process] which results in increased abundance of Reactive Oxygen Species, in T-Lymphocytes, Cell Line, Tumor (PMID 33274819)
- nimbolide affects regulation of mitochondrial membrane potential, in Breast, Cell Line, Tumor (PMID 29778718)
- nimbolide affects regulation of mitochondrial membrane potential, in MCF-7 Cells (PMID 29778718)
